Organism: Homo sapiens

Regulation collected from pathway and interaction resources:
AR (Androgen receptor) regulates transcription of [this gene product] [HTRIdb; PMID 20610535]

Intercellular roles and location: intracellular

Target: CFAP97D1
Identifier: B2RV13
Protein name: Sperm axonemal maintenance protein CFAP97D1